C1c-C4a:C5a-*:C1b+O1a-C1b+O4a
KEGG reaction class RC00919 (atom-type changes at the reaction centre, the different atoms and the matched atoms)

Substrate-product pairs:
- Sulfoacetaldehyde / 4-Deoxy-4-sulfo-D-erythrulose
- Propanal / 4-Hydroxyhexan-3-one

Reactions:
- 4-Deoxy-4-sulfo-D-erythrulose + D-Glyceraldehyde 3-phosphate <=> D-Xylulose 5-phosphate + Sulfoacetaldehyde (R13001)
- 2 Propanal <=> 4-Hydroxyhexan-3-one (R00038)
